Members of one enzyme class:

- D-proline reductase. [PrdC protein]-Se-L-selenocysteinyl-S-L-cysteine + 5-aminopentanoate = [PrdC protein]-L-selenocysteine/L-cysteine + D-proline
- glycine reductase. acetyl phosphate + [thioredoxin]-disulfide + NH4(+) + H2O = [thioredoxin]-dithiol + glycine + phosphate + H(+)
- sarcosine reductase. acetyl phosphate + methylamine + [thioredoxin]-disulfide + H2O = sarcosine + [thioredoxin]-dithiol + phosphate + H(+)
- betaine reductase. acetyl phosphate + trimethylamine + [thioredoxin]-disulfide + H2O = glycine betaine + [thioredoxin]-dithiol + phosphate + H(+)
- tetrachlorohydroquinone reductive dehalogenase. (1) 2,6-dichlorohydroquinone + glutathione disulfide + chloride + H(+) = 2,3,6-trichlorohydroquinone + 2 glutathione. (2) 2,3,6-trichlorohydroquinone + glutathione disulfide + chloride = 2,3,5,6-tetrachlorohydroquinone + 2 glutathione

These make up enzyme class EC 1.21.4.-: Oxidoreductases > Catalyzing the reaction X-H + Y-H = 'X-Y' > With a disulfide as acceptor.
